A KEGG ortholog group

## Functional classification
  KEGG Orthology (KO) > Brite Hierarchies > Viral protein families > Viral proteins
  Enzymes > 3. Hydrolases > 3.2  Glycosylases > 3.2.1  Glycosidases, i.e. enzymes that hydrolyse O- and S-glycosyl compounds > 3.2.1.18  exo-alpha-sialidase
  Viral proteins > -ssRNA viruses > Respirovirus
  Virus entry [br03220.html] > Viral entry protein - non-protein receptor interactions
  Virus entry: animal viruses [br03222.html] > Entry protein - non-protein receptor interactions

Name of this ortholog: Respirovirus hemagglutinin-neuraminidase
KEGG ortholog K19247
Symbol: HN
EC: 3.2.1.18

## Cross-references
  GO: 0004308
  CAZy: GH83

## References
  Wang XL et al. A protease activation mutant, MVCES1, as a safe and potent live vaccine derived from currently prevailing Sendai virus. J Virol 68:3369-73 (1994) PMID:8151795
  Segawa H et al. Functional analysis of individual oligosaccharide chains of Sendai virus hemagglutinin-neuraminidase protein. Biosci Biotechnol Biochem 67:592-8 (2003) doi:10.1271/bbb.67.592
